Protein complexes predicted from mass spectrometry experiments, hu.MAP 3.0, confidence level 2 of 6 (1 is the highest)
Organism: Homo sapiens
Each line gives the genes, then the name.

OR10H2, IL10RB, ANO10 -> Complex 06869.1
SLC25A17, TMEM164, LRRC8B, LRRC8D, ADCK2, LRRC8C -> Complex 06870.1
IFITM1, PTPRA, CYB561, FIBCD1, ASNSD1, SELENOK -> Complex 06871.1
PCDHA7, PCDHA6, PCDHA4, PCDHA12, PCDHA8, PCDHA2, PCDHA13, PCDHA10, PCDHA1 -> Complex 06872.1
LMLN, IL17RB -> Complex 06873.1
TP53BP1, RUFY2, NUDT16, NUDT16L1 -> Complex 06874.1
SLC39A9, MTFP1 -> Complex 06875.1
COL4A1, COL4A5, PLOD1, C1QTNF1 -> Complex 06876.1
RPN1, ATP1A1, SLC25A5, ATP2B1, SSR4 -> Complex 06877.1
PCMT1, TLR1, ALDH16A1, DERA -> Complex 06878.1
ETHE1, ALDH5A1, FGL1, PHLDB1, TBC1D10A, PRR12 -> Complex 06879.1
TMEM129, KCNA2, SLC44A5, SLC12A5 -> Complex 06880.1
TNFSF13, DPCD, RUVBL2, RUVBL1 -> Complex 06881.1
GAS2L2, CROT -> Complex 06882.1
POTEB, POTEB3, POTEC, Q86YR6 -> Complex 06883.1
NCOR1, GPS2, TBL1Y, TBL1XR1 -> Complex 06884.1
SLC25A12, SLC2A1, NDUFA11, RAB18 -> Complex 06885.1
UGT3A2, MPPE1, EDEM1 -> Complex 06886.1
KRT86, EXOC4 -> Complex 06887.1
EIF5B, UBAP2L, CAPRIN1, USP10, YTHDF3, TSLIG3A, DDX1, CCDC124, TMA16, LSG1, AVEN, G3BP2, RTRAF, RTCB -> Complex 06888.1
HDAC1, PWWP2B, CCDC71, PHF21B, SFMBT1, CASP8AP2 -> Complex 06889.1
UBC, CAP2, ACTA2, CAP1 -> Complex 06890.1
FAM234B, ABCD4, SGCE, LAPTM4A, DEPDC1, ANKH -> Complex 06891.1
LGALS8, PODXL, LGALS1, ITGA2, PTPRG, ITGA3, FLT4, ITGA1, NECTIN1, CSPG4, SDK1, KIAA0319L, MRC2, HEG1, ENPP4 -> Complex 06892.1
SLC49A4, C6orf62, SLC22A4 -> Complex 06893.1
CYB5R3, RTN1, DYRK2 -> Complex 06894.1
SCGB2A1, LCN1, PRR4, HBM, PMEPA1 -> Complex 06895.1
ZSCAN16, ZSCAN32 -> Complex 06896.1
HTR3E, NPW -> Complex 06897.1
PAFAH1B1, PAFAH1B2, CCSER2 -> Complex 06898.1
CTRL, BCAN -> Complex 06899.1
TLCD2, TSPAN1 -> Complex 06900.1
OR2A4, EPHX2, KCTD4 -> Complex 06901.1
KCNA3, KCNA5 -> Complex 06902.1
PRRG1, LDLRAD4, NEDD4, HECW1, ILDR1, ARRDC1, TMEM171, NEDD4L, FAIM2, HECW2 -> Complex 06903.1
CDC42BPA, CDC42BPB -> Complex 06904.1
CBR4, HSD17B8 -> Complex 06905.1
JCHAIN, PIGR, MUC5AC, PABIR3, BPIFB1, ZG16B, MUC5B, BPIFA1, DMBT1 -> Complex 06906.1
PLA2G10, G6PD, ZSWIM7, SWSAP1 -> Complex 06907.1
LGALS1, ACE, CR2, ENPP1, MEGF9, NAGPA -> Complex 06908.1
